Gibberellin A51-catabolite (cpd08652) in ModelSEED biochemistry

formula C19H20O5, charge -2, mass 328.0; SMILES C=C1C[C@]23C[C@H]1CC[C@H]2C1=CC(=O)C[C@@](C)(C(=O)[O-])[C@H]1[C@@H]3C(=O)[O-]; InChIKey JBJGOHHQQSPYTO-BLMVKCSQSA-L

Synonyms: GA51-catabolite

KEGG C11854; MetaCyc CPD-498

Formed in:
- Gibberellin A51 <=> 3 H+ + Gibberellin A51-catabolite (rxn04216, EC 1.14.11.13)
- O2 + 2-Oxoglutarate + Gibberellin A51 => H2O + CO2 + Succinate + H+ + Gibberellin A51-catabolite (rxn23721, EC 1.14.11.-)
- O2 + 2-Oxoglutarate + Gibberellin A51 => CO2 + Succinate + Gibberellin A51-catabolite (rxn30796)